p-PAPA-Glc (cpd24597) in ModelSEED biochemistry

formula C13H17NO7, charge 0, mass 299.0; SMILES Nc1ccc(C(=O)O[C@@H]2O[C@H](CO)[C@@H](O)[C@H](O)[C@H]2O)cc1; InChIKey DZWLQKNUQNGEPR-HMUNZLOLSA-N

Synonyms: p-aminobenzoate-beta-D-glucopyranosyl ester

MetaCyc CPD-5804

Formed in:
- ABEE + UDP-GLUCOSE <=> UDP + p-PAPA-Glc (rxn24130)
- UDP-glucose + ABEE <=> UDP + p-PAPA-Glc (rxn24131)